EC 3.1.4.53, 3',5'-cyclic-AMP phosphodiesterase (SABIO-RK enzyme)
Other names: PDE7; PDE4; 3',5'-cyclic-AMP 5'-nucleotidohydrolase; cAMP-specific phosphodiesterase; cAMP-specific PDE; PDE1; PDE2A; PDE2B; PDE8; PDEB1; PDEB2
Class: Hydrolases > Acting on ester bonds > Phosphoric diester hydrolases

Reactions measured:
- H2O + 3',5'-Cyclic AMP <-> AMP